Styrene degradation

28 reactions in ModelSEED biochemistry, ordered through shared intermediates.

1. 3-hydroxyphenylacetate,NADPH:oxygen oxidoreductase (6-hydroxylating) (rxn01823): NADPH + O2 + H+ + 3-Hydroxyphenylacetate => H2O + NADP + Homogentisate. EC 1.14.13.63
2. Homogentisate:oxygen 1,2-oxidoreductase (decyclizing) (rxn01825): O2 + Homogentisate => H+ + 4-Maleylacetoacetate. EC 1.13.11.5
3. 4-Maleylacetoacetate cis-trans-isomerase (rxn02276): 4-Maleylacetoacetate <=> Fumarylacetoacetate. EC 5.2.1.2; dG'0 -0.0 +/- 0.0 kcal/mol (eQuilibrator)
4. 4-fumarylacetoacetate fumarylhydrolase (rxn00993): H2O + Fumarylacetoacetate => H+ + Fumarate + Acetoacetate. EC 3.7.1.2
5. Lactoyl-CoA hydro-lyase (rxn02123): Lactoyl-CoA <=> H2O + Acrylyl-CoA. EC 4.2.1.54; dG'0 1.2 +/- 0.5 kcal/mol (eQuilibrator)
6. R05509 (rxn03799): Acetyl-CoA + Acrylate <=> Acetate + Acrylyl-CoA. EC 2.8.3.12; dG'0 -0.2 +/- 0.4 kcal/mol (eQuilibrator)
7. R05508 (rxn03798): Acetate + Lactoyl-CoA <=> Acetyl-CoA + L-Lactate. EC 2.8.3.1; dG'0 -0.4 +/- 0.4 kcal/mol (eQuilibrator)
8. acrylamide hydro-lyase (rxn03680): Acrylamide => H2O + Vinyl cyanide. EC 4.2.1.84
9. Acrylonitrile aminohydrolase (rxn03659): 2 H2O + Vinyl cyanide => NH3 + Acrylate. EC 3.5.5.7
10. R05417 (rxn03717): NADH + O2 + H+ + Styrene => NAD + Styrene cis-glycol. EC 1.14.12.-
11. R05354 (rxn03655): NAD + Styrene cis-glycol => NADH + H+ + 3-Vinylcatechol. EC 1.3.1.19
12. R05404 (rxn03704): O2 + 3-Vinylcatechol => H+ + 2-Hydroxy-6-oxoocta-2,4,7-trienoate. EC 1.13.11.2
13. 2-hydroxy-6-oxoocta-2,4,7-trienoate formylhydrolase (rxn03663): H2O + 2-Hydroxy-6-oxoocta-2,4,7-trienoate => H+ + Acrylate + Oxopent-4-enoate. EC 3.7.1.9; dG'0 -12.3 +/- 0.6 kcal/mol (eQuilibrator)
14. R05551 (rxn03839): H2O + Acrylamide => NH3 + Acrylate. EC 3.5.1.4; dG'0 -2.0 +/- 0.6 kcal/mol (eQuilibrator)
15. (Z)-phenylacetaldehyde-oxime hydro-lyase (rxn07454): (Z)-Phenylacetaldehyde oxime => H2O + Benzyl cyanide. EC 4.99.1.7
16. 2-phenylacetamide hydro-lyase (nitrile-forming) (rxn07644): H2O + Benzyl cyanide <=> 2-Phenylacetamide. EC 4.2.1.84
17. 2-phenylacetamide amidohydrolase (rxn39346): H2O + 2-Phenylacetamide <=> NH3 + Phenylacetic acid. dG'0 -2.6 +/- 0.6 kcal/mol (eQuilibrator)
18. unnamed reaction (rxn39501): NADH + O2 + H+ + Phenylacetic acid => H2O + NAD + 2-Hydroxyphenylacetate
19. R05450 (rxn03750): NADH + O2 + H+ + 2-Hydroxyphenylacetate => H2O + NAD + Homogentisate. EC 1.14.13.-
20. Phenylacetaldehyde:NAD+ oxidoreductase (rxn01840): H2O + NAD + alpha-Tolualdehyde <=> NADH + H+ + PACT. EC 1.2.1.39, 1.2.1.5; dG'0 7.1 +/- 0.5 kcal/mol (eQuilibrator)
21. 2-phenylacetamide amidohydrolase (rxn01843): NH3 + PACT => H2O + H+ + 2-Phenylacetamide. EC 3.5.1.4; dG'0 -12.4 +/- 0.7 kcal/mol (eQuilibrator)
22. R05487 (rxn03783): NADH + O2 + PACT => H2O + NAD + 2-Hydroxyphenylacetate. EC 1.14.13.-
23. R05488 (rxn06921): NADPH + O2 + FAD + 3 H+ + Styrene => H2O + NADP + FADH2 + Styrene oxide. EC 1.14.13.-
24. styrene,FADH2:oxygen oxidoreductase (rxn23163): O2 + FADH2 + Styrene => H2O + FAD + (S)-2-phenyloxirane. EC 1.14.14.11
25. epoxystyrene isomerase (rxn23164): (S)-2-phenyloxirane => alpha-Tolualdehyde. EC 5.3.99.-
26. phenylacetaldehyde:NAD+ oxidoreductase (rxn20533): H2O + NAD + alpha-Tolualdehyde => NADH + 2 H+ + Phenylacetic acid. EC 1.2.1.39; dG'0 -7.9 +/- 0.6 kcal/mol (eQuilibrator)
27. phenylacetonitrile aminohydrolase (rxn07645): NH3 + PACT => 2 H2O + H+ + Benzyl cyanide. EC 3.5.5.1
28. phenylacetonitrile aminohydrolase (rxn39880): 2 H2O + Benzyl cyanide => NH3 + Phenylacetic acid